enabled by gpr3 Drer
GO-CAM causal activity model. Organism: Danio rerio.

Activities:
1. G protein-coupled receptor activity, enabled by gpr3 [PMID 33801713]

2. G protein-coupled receptor activity, enabled by gpr6 [PMID 33801713]

3. G protein-coupled receptor activity, enabled by gpr12 [PMID 33801713]

4. G protein-coupled receptor activity, enabled by gpr185b [PMID 33801713]

5. G protein-coupled receptor activity, enabled by gpr185a [PMID 33801713]

Gene products: gpr12, gpr185a, gpr185b, gpr3, gpr6